indole-3-acetate activation II

Source: MetaCyc pathway diagram

Identifier: PWY-1921

Processes:
1. H2O + 5-O-(indol-3-ylacetyl-myo-inositol) D-galactoside => D-galactopyranose + 1D-1-O-(indol-3-yl)acetyl-myo-inositol
2. 1D-1-O-(indol-3-yl)acetyl-myo-inositol + H2O => myo-inositol + (indol-3-yl)acetate + H+
   catalysed by: indole-3-acetyl-myo-inositol hydrolase
3. 1-O-(indol-3-ylacetyl)-β-D-glucose + H2O => (indol-3-yl)acetate + D-glucopyranose + H+
   catalysed by: 1-O-IAGlu hydrolase
4. 6-O-(indol-3-ylacetyl)-β-D-glucose + H2O => (indol-3-yl)acetate + D-glucopyranose + H+
   catalysed by: 6-O-IAGlu hydrolase
5. 4-O-(indol-3-ylacetyl)-β-D-glucose + H2O => (indol-3-yl)acetate + D-glucopyranose + H+
   catalysed by: 6-O-IAGlu hydrolase
